One subsystem of Staphylococcus aureus N315 (BioModels MODEL2007150001), a genome-scale metabolic model of Staphylococcus aureus: 4 reactions and 4 genes.
The model assigns no subsystems; reactions are grouped by the KEGG pathway of their KEGG reaction, so a group may be only a fragment of its pathway.

1. hydrogen-sulfide:NADP+ oxidoreductase, EC 1.8.1.2
   Hydrogen sulfide + 3 NADP+ + 3 H2O <=> Sulfite + 3 NADPH + 3 H+  (cytosol)
   Genes: SA2413

2. O-Succinyl-L-homoserine succinate-lyase (adding cysteine), EC 2.5.1.48, 2.5.1.-
   O-Succinyl-L-homoserine + Sulfide <=> L-Homocysteine + Succinate  (cytosol)
   Genes: SA0347

3. serine O-acetyltransferase, EC 2.3.1.30
   L-Serine + Acetyl-CoA <=> O-Acetyl-L-serine + CoA  (cytosol)
   Genes: SA0487

4. O3-Acetyl-L-serine acetate-lyase (adding hydrogen sulfide), EC 2.5.1.47, 2.5.1.65
   O-Acetyl-L-serine + Hydrogen sulfide <=> L-Cysteine + Acetate  (cytosol)
   Genes: SA0471

Subsystem: Sulfur metabolism